TRMT11-TRM112 methyltransferase complex
Organism: Homo sapiens
Complex Portal accession: CPX-2848
Assembly: Heterodimer

Probable S-adenosyl-L-methionine-dependent tRNA methyltransferase complex.

Properties: TRMT112 binding stabilises its partner methyltransferase while also enhancing substrate binding.

Gene Ontology: RNA methylation (GO:0001510); RNA methyltransferase activity (GO:0008173); methyltransferase complex (GO:0034708); cytoplasm (GO:0005737)

Components:
S-adenosyl-L-methionine zwitterion (CHEBI:59789), 1 copy
TRMT11 (tRNA (guanine(10)-N(2))-methyltransferase TRMT11, UniProt Q7Z4G4), 1 copy
TRMT112 (Multifunctional methyltransferase subunit TRM112-like protein, UniProt Q9UI30), 1 copy

EC: 2.1.1
Reactome: R-HSA-6786618
hu.MAP: huMAP3_07259.1
Evidence: physical interaction evidence used in manual assertion (ECO:0000353); intact:EBI-30812400
References: PMID 34948388